Pathway figure: The metabolic pathways of Mtb that interconnect glycogen, Tre and other carbohydrates
Paper: Allosteric regulation of the partitioning of glucose-1-phosphate between glycogen and trehalose biosynthesis in Mycobacterium tuberculosis. Matías D. Asención Diez, et al. Biochim Biophys Acta. 2015 Jan;1850(1):13-21. PMC4331664, F5
Text mining of the figure suggests these Homo sapiens genes: MAL, MAK, GLC1P

Caption: The metabolic pathways of Mtb that interconnect glycogen, Tre and other carbohydrates. The scheme includes links between pathways for glycogen, Tre (wide gray arrows) and MGLP. The enzymes characterized in this work (ADP-Glc PPase, UDP-Glc PPase, GSase and Tre-6P Sase) are shown in blue boxes. The green lines indicate the allosteric activation of ADP-Glc PPase and Tre-6P Sase. The wide-dashed arrow symbolizes the gluconeogenesis pathway and →→ indicates several enzymatic steps.
